Relations of Homo sapiens TUBA1C in Comparative Toxicogenomics Database, through Pathway Commons
Gene-to-gene relations here were derived automatically, often by joining two papers through a shared chemical. They need not mean that one gene acts on the other.

TUBA1C has its expression controlled by FGF2 [PMID 37664457]; INS [PMID 28628672].
TUBA1C has its state changed by AQP7 [PMID 11972053, 32406909]; AQP9 [PMID 11972053, 19341753, 32406909]; AS3MT [PMID 28537708, 32406909]; CTSL [PMID 23968587, 32406909]; GSTO1 [PMID 16930657, 32406909]; PNP [PMID 12928150, 19248796, 32406909]; SLCO1B1 [PMID 16479312, 32406909].
TUBA1C is affected by (-)-demecolcine [PMID 23649840]; 17beta-estradiol [PMID 22574217, 32145629]; 2,3,7,8-tetrachlorodibenzodioxine [PMID 17942748, 21807756, 34747641]; 2-amino-14,16-dimethyloctadecan-3-ol [PMID 32044396]; 3-isobutyl-1-methyl-7H-xanthine [PMID 28628672]; Bisphenol B [PMID 34186270]; Copper [PMID 30911355]; Delta(9)-tetrahydrocannabinol [PMID 18163980]; FR900359 [PMID 37730182]; Glyphosate [PMID 31295307]; Selenium [PMID 19244175]; Vincristine [PMID 23649840]; Vitamin E [PMID 19244175]; acrylamide [PMID 28959563, 32763439]; all-trans-retinoic acid [PMID 23724009]; arsenite(3-) [PMID 32406909]; benzo[a]pyrene [PMID 18495319]; benzo[a]pyrene diol epoxide I [PMID 20382639]; bisphenol A [PMID 21932408, 25047013, 25181051, 28628672, 29275510, 30245210 and 1 more]; bisphenol F [PMID 28628672]; butyric acid [PMID 34581912]; carbamazepine [PMID 24752500]; chelator [PMID 30911355]; chloropicrin [PMID 26352163]; cisplatin [PMID 27392435].
TUBA1C is affected by cyclosporin A [PMID 20106945, 25562108]; dexamethasone [PMID 28628672]; diallyl trisulfide [PMID 34995734]; dibenzo[a,l]pyrene [PMID 18495319]; diclofenac [PMID 24752500]; diethylstilbestrol [PMID 15890375, 36621641]; doxorubicin [PMID 29803840]; formaldehyde [PMID 18045764]; fulvestrant [PMID 31601247]; indometacin [PMID 28628672]; ivermectin [PMID 32959892]; leflunomide [PMID 28988120]; paracetamol [PMID 22230336]; quartz [PMID 27917503]; ribonucleotide; silicon dioxide [PMID 27917503]; sodium arsenite [PMID 28595984, 29319823, 34032870]; sunitinib [PMID 31533062]; tris(2-butoxyethyl) phosphate [PMID 29024780]; tunicamycin [PMID 22378314]; valproic acid [PMID 29154799]; zoledronic acid [PMID 24714768].
TUBA1C is in a complex with G3BP1.